Organism: Listeria welshimeri serovar 6b (strain ATCC 35897 / DSM 20650 / CCUG 15529 / CIP 8149 / NCTC 11857 / SLCC 5334 / V8)

Member: Phosphatidylglycerol--prolipoprotein diacylglyceryl transferase, gene lgt (lwe2430), UniProt A0ALG6, EC 2.5.1.145
  L-cysteinyl-[prolipoprotein] + a 1,2-diacyl-sn-glycero-3-phospho-(1'-sn-glycerol) = an S-1,2-diacyl-sn-glyceryl-L-cysteinyl-[prolipoprotein] + sn-glycerol 1-phosphate + H(+) [RHEA:56712]
  Location: Cell membrane; Multi-pass membrane protein
  Evidence for the pathway: by sequence model

Pathway: lipoprotein biosynthesis (diacylglyceryl transfer) (protein modification) in Listeria welshimeri serovar 6b (strain ATCC 35897 / DSM 20650 / CCUG 15529 / CIP 8149 / NCTC 11857 / SLCC 5334 / V8).
